Subunit: IFNAR1
Organism: Homo sapiens

Complexes listed under this subunit:
IFNAR1 x2 [PDB; PDB:8y31]
IFNAR1, TYK2 [PDB; PDB:4po6]